Bromocriptine
Mus musculus, Comparative Toxicogenomics Database, MeSH D001971

Bromocriptine results in decreased secretion of protein:
- Bdnf, Gdnf (PMID 12770616)

Bromocriptine results in decreased expression of mRNA:
- Drd2 (PMID 15781964)
- Gdnf (PMID 12770616)

Bromocriptine results in increased expression of mRNA:
- Drd2 (PMID 15781964)

Bromocriptine results in increased secretion of protein:
- Ngf (PMID 12770616)

Bromocriptine results in decreased expression of protein:
- Prl (PMID 11786374)

Bromocriptine affects the localization of protein:
- Stat5a (PMID 17884938)

Interactions in context:
- [Bromocriptine co-treated with Estradiol] results in decreased expression of CTNNB1 protein (PMID 11786374)
- [Clozapine co-treated with Bromocriptine] results in decreased expression of DRD2 mRNA (PMID 15781964)
- [Bromocriptine co-treated with Estradiol] results in increased expression of ESR1 protein (PMID 11786374)
- Bromocriptine inhibits the reaction [SOD1 mutant form results in increased expression of NOS2 protein] (PMID 21867702)
- Bromocriptine inhibits the reaction [SOD1 mutant form results in increased expression of TNF protein] (PMID 21867702)
- Bromocriptine inhibits the reaction [[SOD1 protein mutant form co-treated with Lipopolysaccharides] results in increased secretion of TNF protein] (PMID 21867702)
